Organism: Dichelobacter nodosus (strain VCS1703A)

Member: Bifunctional protein GlmU, gene glmU (DNO_1140), UniProt A5EXL2, EC 2.7.7.23, 2.3.1.157
  alpha-D-glucosamine 1-phosphate + acetyl-CoA = N-acetyl-alpha-D-glucosamine 1-phosphate + CoA + H(+) [RHEA:13725]
  N-acetyl-alpha-D-glucosamine 1-phosphate + UTP + H(+) = UDP-N-acetyl-alpha-D-glucosamine + diphosphate [RHEA:13509]
  Cofactors: Mg(2+)
  Location: Cytoplasm
  Evidence for the pathway: by sequence model

Pathway: LPS lipid A biosynthesis (bacterial outer membrane biogenesis) in Dichelobacter nodosus (strain VCS1703A).
